Caption: Hypothetical pathways through which albumin overload promotes renal fibrosis via epigenetic regulation of miR-184. Albumin reduces binding of MeCP2 to miR-184 promoter and fosters histone lysine acetylation (Ac), favouring accessibility of NF-κB-p65 to its recognition sequence on the miRNA promoter. This results in miR-184 upregulation and repression of the downstream target LPP3, which in turn upregulates Pai-1 transcription through the β-catenin (β-Cat)–TCF signalling pathway in a cAMP response-element binding protein (CREB) binding protein (CBP)-dependent fashion
Paper: MicroRNA-184 is a downstream effector of albuminuria driving renal fibrosis in rats with diabetic nephropathy. Cristina Zanchi, et al. Diabetologia. 2017;60(6):1114-1125. PMC5423990, F9
Pathway figure: Hypothetical pathways through which albumin overload promotes renal fibrosis via epigenetic regulation of miR-184
